Organism: Homo sapiens
Modification: ubiquitination

Substrates and sites (the sources may list a subunit or partner of the modifying enzyme):
RIGI: Lys172 [SIGNOR; PMID 23499489]

Enzyme: TRIM58
Protein name: E3 ubiquitin-protein ligase TRIM58